T-box(Ala) regulon
Clostridium beijerincki NCIMB 8052, RegPrecise 3

Biological process: Amino acid metabolism
Effector: Ala-tRNA
Regulator family: RF00230
Regulog: T-box(Ala) - Clostridiaceae
Regulator type: RNA regulatory element
Size: 3 genes in 2 operons
Method: comparative genomics reconstruction; positions are relative to the first gene's start codon

Regulated operons:
- alaR-alaT. Element: TTTAAAGATAGTGAT... at -323 (score 115.9). Genes: alaR (Cbei_4150): Transcriptional regulator, AsnC family; alaT (Cbei_4149): aminotransferase, class I/II.
- alaS. Element: ATTAAGCGATGAATA... at -454 (score 101.7). Genes: alaS (Cbei_1104): Alanyl-tRNA synthetase (EC 6.1.1.7).
